# TLE3 (TLE family member 3, transcriptional corepressor)

Organism: Homo sapiens
Source: CollecTRI
Content: signed transcription factor to target gene interactions collected from curated and text-mined resources

Repressed targets (1):
- RUNX1 (RUNX family transcription factor 1): TRRUST; PMID 19403666
